Pdhb (MGI:MGI:1915513)
Organism: Mus musculus
Type: Gene Ontology causal activity model

Annotated activities:
- Pdhb acts causally upstream of or within pyruvate decarboxylation to acetyl-CoA [sequence orthology: GO_REF:0000008]
Other statements:
- Pdhb (contributes to obsolete pyruvate dehydrogenase (NAD+) activity) [sequence orthology: GO_REF:0000008]
- Pdhb (located in mitochondrion (part of brain)) [high throughput direct assay: PMID 14651853]
- Pdhb (located in mitochondrion (part of heart)) [high throughput direct assay: PMID 14651853]
- Pdhb (located in mitochondrion (part of liver)) [high throughput direct assay: PMID 14651853]
- Pdhb (located in mitochondrion (part of metanephros)) [high throughput direct assay: PMID 14651853]
- Pdhb (located in mitochondrion) [high throughput direct assay: PMID 18614015]